Pimeloyl-CoA biosynthesis in Cutibacterium acnes (strain DSM 16379 / KPA171202) (Propionibacterium acnes)

Class: Metabolic intermediate metabolism

Sub-pathway: pimeloyl-CoA from pimelate
Step 1 of 1: Biotin biosynthesis bifunctional protein BioWF, gene PPA1866, UniProt Q6A6M4, EC 6.2.1.14, 2.3.1.47
  heptanedioate + ATP + CoA = 6-carboxyhexanoyl-CoA + AMP + diphosphate [RHEA:14781]
  6-carboxyhexanoyl-[ACP] + L-alanine + H(+) = (8S)-8-amino-7-oxononanoate + holo-[ACP] + CO2 [RHEA:42288]
  Cofactors: Mg(2+), pyridoxal 5'-phosphate
  Function: Catalyzes both the decarboxylative condensation of pimeloyl-[acyl-carrier protein] and L-alanine to produce 8-amino-7-oxononanoate (AON), [acyl-carrier protein], and carbon dioxide, and the transformation of pimelate into pimeloyl-CoA with concomitant hydrolysis of ATP to AMP.
